Relations of Homo sapiens SMASR in Comparative Toxicogenomics Database, through Pathway Commons

SMASR is affected by BKM120 [PMID 36139627]; benzo[e]pyrene [PMID 30157460]; methapyrilene [PMID 30157460]; sotorasib [PMID 36139627]; trametinib [PMID 36139627].